Hedgehog Signaling Pathway in Idiopathic Pulmonary Fibrosis: Resurrection Time
The Hedgehog Signaling Pathway in Idiopathic Pulmonary Fibrosis: Resurrection Time. Wiwin Is Effendi, et al. Int J Mol Sci. 2022 Jan;23(1):171. PMC8745434, F2

Model of uncontrolled reactivation of Hh signaling in the pathogenesis of IPF. Microenvironment factors provoke repetitive epithelial injury followed by secretion of the Hh signaling pathway-regulated various products, such as TGF-β, SDF-1, Snail 1/2, OPN, ZEB-1, and NF-κβ. Epithelial cell Hh also warns neighboring cells via paracrine signals, induces apoptosis, and initiates crosstalk with immune and mesenchymal cells. Growth factor and microenvironment-induced epithelial and mesenchymal crosstalk promote the formation of EMT characterized by increased N-cadherin, mesenchymal markers, FSP1, and type I collagen. Hh signaling as one of activating transcriptional factors AECIIs regulates the immune response to ameliorate lung injury by undergoing EMT mechanism, promoting macrophage M2-associated inflammatory components, and fibroblasts recruitment to the injured site. Furthermore, Hh signaling pathway regulates myofibroblast differentiation and ECM production in parallel with other pro-fibrogenic proteins and cytokines, including CTGF, TGF-β, α-SMA, ET-1, OPN, and WISP-1. In conjunction with other pro-fibrogenic factors and cytokines, the Hh pathway regulates the accumulation of ECM-associated myofibroblast, collagen synthesis, and lung architecture is replaced with scar tissue fibrosis.

Possible Homo sapiens genes, matched automatically to the figure's text: ITK, SLC22A3, TGFB1, TGFB2, TGFB3, NFKB1, CXCL12, ZEB1, SNAI1, CDH1, CDH10, CDH11, CDH12, CDH13, CDH15, CDH16, CDH17, CDH18, CDH19, CDH2, CDH20, CDH22, CDH24, CDH3, CDH4, CDH5, CDH6, CDH7, CDH8, CDH9, COL6A1, COL6A2, COL6A3, COL6A5, COL6A6, COL7A1, COL8A1, COL8A2, COL9A1, COL9A2, COL9A3, COL10A1, COL11A1, COL11A2, COL12A1, COL13A1, COL14A1, COL15A1, COL16A1, COL17A1, COL18A1, COL19A1, COL20A1, COL21A1, COL22A1, COL23A1, COL24A1, COL25A1, COL26A1, COL27A1, COL28A1, COL1A1, COL1A2, COL4A1, COL4A2, COL4A3, COL4A4, COL4A5, COL4A6, COL5A1, COL5A2, COL5A3, S100A4, ATL1, AIFM2, SPP1, EDN1, CCN2, CCN4
